# Neudesin (gene NENF, UniProt Q1JQA5, BMDBP01486)

Organism: Bos taurus
Type: enzyme
General function: Involved in heme binding
Specific function: Acts as a neurotrophic factor in postnatal mature neurons, enhancing neuronal survival. Promotes cell proliferation and neurogenesis in undifferentiated neural pro-genitor cells at the embryonic stage and inhibits differentiation of astrocyte. Its neurotrophic activity is exerted via MAPK1/ERK2, MAPK3/ERK1 and AKT1/AKT pathways. Neurotrophic activity is enhanced by binding to heme. Acts also as an anorexigenic neurotrophic factor that contributes to energy balance.

## Associated metabolites
Iron; Heme